L-glutamine + AMP = (2S)-5-[(5'-adenylyl)oxy]-5-imino-2-aminopentanoate + H2O
Rhea reaction RHEA:87003

Participants:
- L-glutamine [L-glutamine zwitterion]: CHEBI:58359; formula C5H10N2O3, charge 0; SMILES NC(=O)CC[C@H]([NH3+])C(=O)[O-]
- AMP [adenosine 5'-monophosphate(2−)]: CHEBI:456215; formula C10H12N5O7P, charge -2; SMILES Nc1ncnc2c1ncn2[C@@H]1O[C@H](COP(=O)([O-])[O-])[C@@H](O)[C@H]1O
- (2S)-5-[(5'-adenylyl)oxy]-5-imino-2-aminopentanoate [(2S)-5-[(5'-adenylyl)oxy]-5-imino-2-aminopentanoate(2-)]: CHEBI:747456; formula C15H20N7O9P, charge -2
- H2O [water]: CHEBI:15377; formula H2O, charge 0; SMILES O
Status: approved, chemically balanced.
Cross-references: MetaCyc RXN-25606; KEGG R13608
Comment: RHEA:87003 part of RHEA:86999

Literature: PMID:40099513
